Type: chemical
Organism: Homo sapiens

Targets:
[this chemical] down-regulates CCNA2 by chemical inhibition. Other
[this chemical] down-regulates CDK2 by chemical inhibition. Other

Regulator: PHA-848125
Identifier: CID:16718576